ModelSEED biochemistry: EC 1.1.1 (part 8 of 21)

2397 reactions.

rxn35878 | alcohol dehydrogenase [NAD(P)+] | NADPH + H+ + 4-isopropylcyclohexenecarbaldehyde => NADP + (-)-Borneol | EC 1.1.1.71; MetaCyc ALCOHOL-DEHYDROGENASE-NADP+-RXN; also called alcohol dehydrogenase [NAD(P)]; alcohol:NAD(P)+ oxidoreductase; aldehyde reductase (NADPH/NADH); retinal reductase
rxn35879 | alcohol dehydrogenase [NAD(P)+] | NADH + H+ + 4-isopropylcyclohexenecarbaldehyde => NAD + (-)-Borneol | EC 1.1.1.71; MetaCyc ALCOHOL-DEHYDROGENASE-NADP+-RXN; also called alcohol dehydrogenase [NAD(P)]; alcohol:NAD(P)+ oxidoreductase; aldehyde reductase (NADPH/NADH); retinal reductase
rxn35880 | alcohol dehydrogenase [NAD(P)+] | NADP + H+ + (+)-trans-Carveol <=> NADPH + 4-isopropylcyclohexenecarbaldehyde | EC 1.1.1.71; dG'0 7.2 +/- 0.5 kcal/mol (eQuilibrator); MetaCyc ALCOHOL-DEHYDROGENASE-NADP+-RXN; also called alcohol dehydrogenase [NAD(P)]; alcohol:NAD(P)+ oxidoreductase; aldehyde reductase (NADPH/NADH); retinal reductase; not balanced as written (CI:-2)
rxn35881 | alcohol dehydrogenase [NAD(P)+] | NAD + H+ + (+)-trans-Carveol <=> NADH + 4-isopropylcyclohexenecarbaldehyde | EC 1.1.1.71; dG'0 7.2 +/- 0.5 kcal/mol (eQuilibrator); MetaCyc ALCOHOL-DEHYDROGENASE-NADP+-RXN; also called alcohol dehydrogenase [NAD(P)]; alcohol:NAD(P)+ oxidoreductase; aldehyde reductase (NADPH/NADH); retinal reductase; not balanced as written (CI:-2)
rxn35882 | alcohol dehydrogenase [NAD(P)+] | NADP + H+ + Perillyl alcohol <=> NADPH + 4-isopropylcyclohexenecarbaldehyde | EC 1.1.1.71; dG'0 5.0 +/- 0.4 kcal/mol (eQuilibrator); MetaCyc ALCOHOL-DEHYDROGENASE-NADP+-RXN; also called alcohol dehydrogenase [NAD(P)]; alcohol:NAD(P)+ oxidoreductase; aldehyde reductase (NADPH/NADH); retinal reductase; not balanced as written (CI:-2)
rxn35883 | alcohol dehydrogenase [NAD(P)+] | NAD + H+ + Perillyl alcohol <=> NADH + 4-isopropylcyclohexenecarbaldehyde | EC 1.1.1.71; dG'0 5.0 +/- 0.4 kcal/mol (eQuilibrator); MetaCyc ALCOHOL-DEHYDROGENASE-NADP+-RXN; also called alcohol dehydrogenase [NAD(P)]; alcohol:NAD(P)+ oxidoreductase; aldehyde reductase (NADPH/NADH); retinal reductase; not balanced as written (CI:-2)
rxn35884 | alcohol dehydrogenase [NAD(P)+] | NADP + H+ + (-)-trans-Isopiperitenol <=> NADPH + 4-isopropylcyclohexenecarbaldehyde | EC 1.1.1.71; dG'0 7.2 +/- 0.5 kcal/mol (eQuilibrator); MetaCyc ALCOHOL-DEHYDROGENASE-NADP+-RXN; also called alcohol dehydrogenase [NAD(P)]; alcohol:NAD(P)+ oxidoreductase; aldehyde reductase (NADPH/NADH); retinal reductase; not balanced as written (CI:-2)
rxn35885 | alcohol dehydrogenase [NAD(P)+] | NAD + H+ + (-)-trans-Isopiperitenol <=> NADH + 4-isopropylcyclohexenecarbaldehyde | EC 1.1.1.71; dG'0 7.2 +/- 0.5 kcal/mol (eQuilibrator); MetaCyc ALCOHOL-DEHYDROGENASE-NADP+-RXN; also called alcohol dehydrogenase [NAD(P)]; alcohol:NAD(P)+ oxidoreductase; aldehyde reductase (NADPH/NADH); retinal reductase; not balanced as written (CI:-2)
rxn35886 | alcohol dehydrogenase [NAD(P)+] | NADP + (L)-alpha-Terpineol <=> NADPH + H+ + 4-isopropylcyclohexenecarbaldehyde | EC 1.1.1.71; dG'0 9.2 +/- 0.4 kcal/mol (eQuilibrator); MetaCyc ALCOHOL-DEHYDROGENASE-NADP+-RXN; also called alcohol dehydrogenase [NAD(P)]; alcohol:NAD(P)+ oxidoreductase; aldehyde reductase (NADPH/NADH); retinal reductase
rxn35887 | alcohol dehydrogenase [NAD(P)+] | NAD + (L)-alpha-Terpineol <=> NADH + H+ + 4-isopropylcyclohexenecarbaldehyde | EC 1.1.1.71; dG'0 9.2 +/- 0.4 kcal/mol (eQuilibrator); MetaCyc ALCOHOL-DEHYDROGENASE-NADP+-RXN; also called alcohol dehydrogenase [NAD(P)]; alcohol:NAD(P)+ oxidoreductase; aldehyde reductase (NADPH/NADH); retinal reductase
rxn35888 | alcohol dehydrogenase [NAD(P)+] | NADP + (+)-isomenthol <=> NADPH + 3 H+ + 4-isopropylcyclohexenecarbaldehyde | EC 1.1.1.71; MetaCyc ALCOHOL-DEHYDROGENASE-NADP+-RXN; also called alcohol dehydrogenase [NAD(P)]; alcohol:NAD(P)+ oxidoreductase; aldehyde reductase (NADPH/NADH); retinal reductase; not balanced as written (CI:2)
rxn35889 | alcohol dehydrogenase [NAD(P)+] | NAD + (+)-isomenthol <=> NADH + 3 H+ + 4-isopropylcyclohexenecarbaldehyde | EC 1.1.1.71; MetaCyc ALCOHOL-DEHYDROGENASE-NADP+-RXN; also called alcohol dehydrogenase [NAD(P)]; alcohol:NAD(P)+ oxidoreductase; aldehyde reductase (NADPH/NADH); retinal reductase; not balanced as written (CI:2)
rxn35890 | alcohol dehydrogenase [NAD(P)+] | NADP + (+)-neoisomenthol <=> NADPH + 3 H+ + 4-isopropylcyclohexenecarbaldehyde | EC 1.1.1.71; MetaCyc ALCOHOL-DEHYDROGENASE-NADP+-RXN; also called alcohol dehydrogenase [NAD(P)]; alcohol:NAD(P)+ oxidoreductase; aldehyde reductase (NADPH/NADH); retinal reductase; not balanced as written (CI:2)
rxn35891 | alcohol dehydrogenase [NAD(P)+] | NAD + (+)-neoisomenthol <=> NADH + 3 H+ + 4-isopropylcyclohexenecarbaldehyde | EC 1.1.1.71; MetaCyc ALCOHOL-DEHYDROGENASE-NADP+-RXN; also called alcohol dehydrogenase [NAD(P)]; alcohol:NAD(P)+ oxidoreductase; aldehyde reductase (NADPH/NADH); retinal reductase; not balanced as written (CI:2)
rxn35892 | alcohol dehydrogenase [NAD(P)+] | NADP + Fenchyl alcohol <=> NADPH + H+ + 4-isopropylcyclohexenecarbaldehyde | EC 1.1.1.71; MetaCyc ALCOHOL-DEHYDROGENASE-NADP+-RXN; also called alcohol dehydrogenase [NAD(P)]; alcohol:NAD(P)+ oxidoreductase; aldehyde reductase (NADPH/NADH); retinal reductase
rxn35893 | alcohol dehydrogenase [NAD(P)+] | NAD + Fenchyl alcohol <=> NADH + H+ + 4-isopropylcyclohexenecarbaldehyde | EC 1.1.1.71; MetaCyc ALCOHOL-DEHYDROGENASE-NADP+-RXN; also called alcohol dehydrogenase [NAD(P)]; alcohol:NAD(P)+ oxidoreductase; aldehyde reductase (NADPH/NADH); retinal reductase
rxn35894 | alcohol dehydrogenase [NAD(P)+] | NADP + Nerol => NADPH + H+ + 4-isopropylcyclohexenecarbaldehyde | EC 1.1.1.71; MetaCyc ALCOHOL-DEHYDROGENASE-NADP+-RXN; also called alcohol dehydrogenase [NAD(P)]; alcohol:NAD(P)+ oxidoreductase; aldehyde reductase (NADPH/NADH); retinal reductase
rxn35895 | alcohol dehydrogenase [NAD(P)+] | NAD + Nerol => NADH + H+ + 4-isopropylcyclohexenecarbaldehyde | EC 1.1.1.71; MetaCyc ALCOHOL-DEHYDROGENASE-NADP+-RXN; also called alcohol dehydrogenase [NAD(P)]; alcohol:NAD(P)+ oxidoreductase; aldehyde reductase (NADPH/NADH); retinal reductase
rxn35896 | alcohol dehydrogenase [NAD(P)+] | NADP + (-)-Citronellol => NADPH + 3 H+ + 4-isopropylcyclohexenecarbaldehyde | EC 1.1.1.71; MetaCyc ALCOHOL-DEHYDROGENASE-NADP+-RXN; also called alcohol dehydrogenase [NAD(P)]; alcohol:NAD(P)+ oxidoreductase; aldehyde reductase (NADPH/NADH); retinal reductase; not balanced as written (CI:2)
rxn35897 | alcohol dehydrogenase [NAD(P)+] | NAD + (-)-Citronellol => NADH + 3 H+ + 4-isopropylcyclohexenecarbaldehyde | EC 1.1.1.71; MetaCyc ALCOHOL-DEHYDROGENASE-NADP+-RXN; also called alcohol dehydrogenase [NAD(P)]; alcohol:NAD(P)+ oxidoreductase; aldehyde reductase (NADPH/NADH); retinal reductase; not balanced as written (CI:2)
rxn35898 | alcohol dehydrogenase [NAD(P)+] | NADP + H+ + hotrienol => NADPH + 4-isopropylcyclohexenecarbaldehyde | EC 1.1.1.71; MetaCyc ALCOHOL-DEHYDROGENASE-NADP+-RXN; also called alcohol dehydrogenase [NAD(P)]; alcohol:NAD(P)+ oxidoreductase; aldehyde reductase (NADPH/NADH); retinal reductase; not balanced as written (CI:-2)
rxn35899 | alcohol dehydrogenase [NAD(P)+] | NAD + H+ + hotrienol => NADH + 4-isopropylcyclohexenecarbaldehyde | EC 1.1.1.71; MetaCyc ALCOHOL-DEHYDROGENASE-NADP+-RXN; also called alcohol dehydrogenase [NAD(P)]; alcohol:NAD(P)+ oxidoreductase; aldehyde reductase (NADPH/NADH); retinal reductase; not balanced as written (CI:-2)
rxn35900 | alcohol dehydrogenase [NAD(P)+] | NADPH + 4-isopropylcyclohexenecarbaldehyde => NADP + H+ + (+)-cis-verbenol | EC 1.1.1.71; MetaCyc ALCOHOL-DEHYDROGENASE-NADP+-RXN; also called alcohol dehydrogenase [NAD(P)]; alcohol:NAD(P)+ oxidoreductase; aldehyde reductase (NADPH/NADH); retinal reductase; not balanced as written (CI:-2)
rxn35901 | alcohol dehydrogenase [NAD(P)+] | NADH + 4-isopropylcyclohexenecarbaldehyde => NAD + H+ + (+)-cis-verbenol | EC 1.1.1.71; MetaCyc ALCOHOL-DEHYDROGENASE-NADP+-RXN; also called alcohol dehydrogenase [NAD(P)]; alcohol:NAD(P)+ oxidoreductase; aldehyde reductase (NADPH/NADH); retinal reductase; not balanced as written (CI:-2)
rxn35902 | alcohol dehydrogenase [NAD(P)+] | NADPH + 4-isopropylcyclohexenecarbaldehyde => NADP + H+ + (+)-trans-verbenol | EC 1.1.1.71; MetaCyc ALCOHOL-DEHYDROGENASE-NADP+-RXN; also called alcohol dehydrogenase [NAD(P)]; alcohol:NAD(P)+ oxidoreductase; aldehyde reductase (NADPH/NADH); retinal reductase; not balanced as written (CI:-2)
rxn35903 | alcohol dehydrogenase [NAD(P)+] | NADH + 4-isopropylcyclohexenecarbaldehyde => NAD + H+ + (+)-trans-verbenol | EC 1.1.1.71; MetaCyc ALCOHOL-DEHYDROGENASE-NADP+-RXN; also called alcohol dehydrogenase [NAD(P)]; alcohol:NAD(P)+ oxidoreductase; aldehyde reductase (NADPH/NADH); retinal reductase; not balanced as written (CI:-2)
rxn35904 | alcohol dehydrogenase [NAD(P)+] | NADP + H+ + (-)-ipsdienol => NADPH + 4-isopropylcyclohexenecarbaldehyde | EC 1.1.1.71; MetaCyc ALCOHOL-DEHYDROGENASE-NADP+-RXN; also called alcohol dehydrogenase [NAD(P)]; alcohol:NAD(P)+ oxidoreductase; aldehyde reductase (NADPH/NADH); retinal reductase; not balanced as written (CI:-2)
rxn35905 | alcohol dehydrogenase [NAD(P)+] | NAD + H+ + (-)-ipsdienol => NADH + 4-isopropylcyclohexenecarbaldehyde | EC 1.1.1.71; MetaCyc ALCOHOL-DEHYDROGENASE-NADP+-RXN; also called alcohol dehydrogenase [NAD(P)]; alcohol:NAD(P)+ oxidoreductase; aldehyde reductase (NADPH/NADH); retinal reductase; not balanced as written (CI:-2)
rxn35906 | alcohol dehydrogenase [NAD(P)+] | NADP + H+ + (+)-ipsdienol => NADPH + 4-isopropylcyclohexenecarbaldehyde | EC 1.1.1.71; MetaCyc ALCOHOL-DEHYDROGENASE-NADP+-RXN; also called alcohol dehydrogenase [NAD(P)]; alcohol:NAD(P)+ oxidoreductase; aldehyde reductase (NADPH/NADH); retinal reductase; not balanced as written (CI:-2)
rxn35907 | alcohol dehydrogenase [NAD(P)+] | NAD + H+ + (+)-ipsdienol => NADH + 4-isopropylcyclohexenecarbaldehyde | EC 1.1.1.71; MetaCyc ALCOHOL-DEHYDROGENASE-NADP+-RXN; also called alcohol dehydrogenase [NAD(P)]; alcohol:NAD(P)+ oxidoreductase; aldehyde reductase (NADPH/NADH); retinal reductase; not balanced as written (CI:-2)
rxn35908 | alcohol dehydrogenase [NAD(P)+] | NADP + (-)-Linalool => NADPH + H+ + 4-isopropylcyclohexenecarbaldehyde | EC 1.1.1.71; MetaCyc ALCOHOL-DEHYDROGENASE-NADP+-RXN; also called alcohol dehydrogenase [NAD(P)]; alcohol:NAD(P)+ oxidoreductase; aldehyde reductase (NADPH/NADH); retinal reductase
rxn35909 | alcohol dehydrogenase [NAD(P)+] | NAD + (-)-Linalool => NADH + H+ + 4-isopropylcyclohexenecarbaldehyde | EC 1.1.1.71; MetaCyc ALCOHOL-DEHYDROGENASE-NADP+-RXN; also called alcohol dehydrogenase [NAD(P)]; alcohol:NAD(P)+ oxidoreductase; aldehyde reductase (NADPH/NADH); retinal reductase
rxn35910 | alcohol dehydrogenase [NAD(P)+] | NADP + (+)-Linalool => NADPH + H+ + 4-isopropylcyclohexenecarbaldehyde | EC 1.1.1.71; MetaCyc ALCOHOL-DEHYDROGENASE-NADP+-RXN; also called alcohol dehydrogenase [NAD(P)]; alcohol:NAD(P)+ oxidoreductase; aldehyde reductase (NADPH/NADH); retinal reductase
rxn35911 | alcohol dehydrogenase [NAD(P)+] | NAD + (+)-Linalool => NADH + H+ + 4-isopropylcyclohexenecarbaldehyde | EC 1.1.1.71; MetaCyc ALCOHOL-DEHYDROGENASE-NADP+-RXN; also called alcohol dehydrogenase [NAD(P)]; alcohol:NAD(P)+ oxidoreductase; aldehyde reductase (NADPH/NADH); retinal reductase
rxn35912 | alcohol dehydrogenase [NAD(P)+] | NADP + H+ + Neral => NADPH + 4-isopropylcyclohexenecarbaldehyde | EC 1.1.1.71; MetaCyc ALCOHOL-DEHYDROGENASE-NADP+-RXN; also called alcohol dehydrogenase [NAD(P)]; alcohol:NAD(P)+ oxidoreductase; aldehyde reductase (NADPH/NADH); retinal reductase; not balanced as written (CI:-2)
rxn35913 | alcohol dehydrogenase [NAD(P)+] | NAD + H+ + Neral => NADH + 4-isopropylcyclohexenecarbaldehyde | EC 1.1.1.71; MetaCyc ALCOHOL-DEHYDROGENASE-NADP+-RXN; also called alcohol dehydrogenase [NAD(P)]; alcohol:NAD(P)+ oxidoreductase; aldehyde reductase (NADPH/NADH); retinal reductase; not balanced as written (CI:-2)
rxn35914 | alcohol dehydrogenase [NAD(P)+] | NADP + Geraniol => NADPH + H+ + 4-isopropylcyclohexenecarbaldehyde | EC 1.1.1.71; MetaCyc ALCOHOL-DEHYDROGENASE-NADP+-RXN; also called alcohol dehydrogenase [NAD(P)]; alcohol:NAD(P)+ oxidoreductase; aldehyde reductase (NADPH/NADH); retinal reductase
rxn35915 | alcohol dehydrogenase [NAD(P)+] | NAD + Geraniol => NADH + H+ + 4-isopropylcyclohexenecarbaldehyde | EC 1.1.1.71; MetaCyc ALCOHOL-DEHYDROGENASE-NADP+-RXN; also called alcohol dehydrogenase [NAD(P)]; alcohol:NAD(P)+ oxidoreductase; aldehyde reductase (NADPH/NADH); retinal reductase
rxn35916 | alcohol dehydrogenase [NAD(P)+] | NADP + Nerolidol => NADPH + 3 H+ + artemisinic aldehyde | EC 1.1.1.71; MetaCyc ALCOHOL-DEHYDROGENASE-NADP+-RXN; also called alcohol dehydrogenase [NAD(P)]; alcohol:NAD(P)+ oxidoreductase; aldehyde reductase (NADPH/NADH); retinal reductase; not balanced as written (CI:2)
rxn35917 | alcohol dehydrogenase [NAD(P)+] | NAD + Nerolidol => NADH + 3 H+ + artemisinic aldehyde | EC 1.1.1.71; MetaCyc ALCOHOL-DEHYDROGENASE-NADP+-RXN; also called alcohol dehydrogenase [NAD(P)]; alcohol:NAD(P)+ oxidoreductase; aldehyde reductase (NADPH/NADH); retinal reductase; not balanced as written (CI:2)
rxn35918 | alcohol dehydrogenase [NAD(P)+] | NADP + Nerolidol => NADPH + H+ + (11R)-dihydroartemisinic aldehyde | EC 1.1.1.71; MetaCyc ALCOHOL-DEHYDROGENASE-NADP+-RXN; also called alcohol dehydrogenase [NAD(P)]; alcohol:NAD(P)+ oxidoreductase; aldehyde reductase (NADPH/NADH); retinal reductase
rxn35919 | alcohol dehydrogenase [NAD(P)+] | NAD + Nerolidol => NADH + H+ + (11R)-dihydroartemisinic aldehyde | EC 1.1.1.71; MetaCyc ALCOHOL-DEHYDROGENASE-NADP+-RXN; also called alcohol dehydrogenase [NAD(P)]; alcohol:NAD(P)+ oxidoreductase; aldehyde reductase (NADPH/NADH); retinal reductase
rxn35920 | alcohol dehydrogenase [NAD(P)+] | NADP + 1-octadecanol <=> NADPH + 3 H+ + 9-octadecenal | EC 1.1.1.71; dG'0 8.9 +/- 0.8 kcal/mol (eQuilibrator); MetaCyc ALCOHOL-DEHYDROGENASE-NADP+-RXN; also called alcohol dehydrogenase [NAD(P)]; alcohol:NAD(P)+ oxidoreductase; aldehyde reductase (NADPH/NADH); retinal reductase; not balanced as written (CI:2)
rxn35921 | alcohol dehydrogenase [NAD(P)+] | NAD + 1-octadecanol <=> NADH + 3 H+ + 9-octadecenal | EC 1.1.1.71; dG'0 8.9 +/- 0.8 kcal/mol (eQuilibrator); MetaCyc ALCOHOL-DEHYDROGENASE-NADP+-RXN; also called alcohol dehydrogenase [NAD(P)]; alcohol:NAD(P)+ oxidoreductase; aldehyde reductase (NADPH/NADH); retinal reductase; not balanced as written (CI:2)
rxn35922 | alcohol dehydrogenase [NAD(P)+] | NADP + Drimenol <=> NADPH + 3 H+ + artemisinic aldehyde | EC 1.1.1.71; MetaCyc ALCOHOL-DEHYDROGENASE-NADP+-RXN; also called alcohol dehydrogenase [NAD(P)]; alcohol:NAD(P)+ oxidoreductase; aldehyde reductase (NADPH/NADH); retinal reductase; not balanced as written (CI:2)
rxn35923 | alcohol dehydrogenase [NAD(P)+] | NAD + Drimenol <=> NADH + 3 H+ + artemisinic aldehyde | EC 1.1.1.71; MetaCyc ALCOHOL-DEHYDROGENASE-NADP+-RXN; also called alcohol dehydrogenase [NAD(P)]; alcohol:NAD(P)+ oxidoreductase; aldehyde reductase (NADPH/NADH); retinal reductase; not balanced as written (CI:2)
rxn35924 | alcohol dehydrogenase [NAD(P)+] | NADP + Drimenol <=> NADPH + H+ + (11R)-dihydroartemisinic aldehyde | EC 1.1.1.71; MetaCyc ALCOHOL-DEHYDROGENASE-NADP+-RXN; also called alcohol dehydrogenase [NAD(P)]; alcohol:NAD(P)+ oxidoreductase; aldehyde reductase (NADPH/NADH); retinal reductase
rxn35925 | alcohol dehydrogenase [NAD(P)+] | NAD + Drimenol <=> NADH + H+ + (11R)-dihydroartemisinic aldehyde | EC 1.1.1.71; MetaCyc ALCOHOL-DEHYDROGENASE-NADP+-RXN; also called alcohol dehydrogenase [NAD(P)]; alcohol:NAD(P)+ oxidoreductase; aldehyde reductase (NADPH/NADH); retinal reductase
rxn35926 | alcohol dehydrogenase [NAD(P)+] | NAD + beta-Citronellol <=> NADH + H+ + (R)-(+)-Citronellal | EC 1.1.1.71; dG'0 6.9 +/- 0.3 kcal/mol (eQuilibrator); KEGG R10125; MetaCyc ALCOHOL-DEHYDROGENASE-NADP+-RXN; also called alcohol dehydrogenase [NAD(P)]; alcohol:NAD(P)+ oxidoreductase; aldehyde reductase (NADPH/NADH); retinal reductase
rxn35927 | alcohol dehydrogenase [NAD(P)+] | NADP + beta-Citronellol <=> NADPH + H+ + (S)-(-)-Citronellal | EC 1.1.1.71; dG'0 6.9 +/- 0.3 kcal/mol (eQuilibrator); MetaCyc ALCOHOL-DEHYDROGENASE-NADP+-RXN; also called alcohol dehydrogenase [NAD(P)]; alcohol:NAD(P)+ oxidoreductase; aldehyde reductase (NADPH/NADH); retinal reductase
rxn35928 | alcohol dehydrogenase [NAD(P)+] | NAD + beta-Citronellol <=> NADH + H+ + (S)-(-)-Citronellal | EC 1.1.1.71; dG'0 6.9 +/- 0.3 kcal/mol (eQuilibrator); MetaCyc ALCOHOL-DEHYDROGENASE-NADP+-RXN; also called alcohol dehydrogenase [NAD(P)]; alcohol:NAD(P)+ oxidoreductase; aldehyde reductase (NADPH/NADH); retinal reductase
rxn35929 | alcohol dehydrogenase [NAD(P)+] | NADP + H+ + beta-Citronellol <=> NADPH + Decanal | EC 1.1.1.71; dG'0 4.7 +/- 0.7 kcal/mol (eQuilibrator); MetaCyc ALCOHOL-DEHYDROGENASE-NADP+-RXN; also called alcohol dehydrogenase [NAD(P)]; alcohol:NAD(P)+ oxidoreductase; aldehyde reductase (NADPH/NADH); retinal reductase; not balanced as written (CI:-2)
rxn35930 | alcohol dehydrogenase [NAD(P)+] | NAD + H+ + beta-Citronellol <=> NADH + Decanal | EC 1.1.1.71; dG'0 4.7 +/- 0.7 kcal/mol (eQuilibrator); MetaCyc ALCOHOL-DEHYDROGENASE-NADP+-RXN; also called alcohol dehydrogenase [NAD(P)]; alcohol:NAD(P)+ oxidoreductase; aldehyde reductase (NADPH/NADH); retinal reductase; not balanced as written (CI:-2)
rxn35931 | alcohol dehydrogenase [NAD(P)+] | NADP + beta-Citronellol <=> NADPH + 3 H+ + Geranial | EC 1.1.1.71; MetaCyc ALCOHOL-DEHYDROGENASE-NADP+-RXN; also called alcohol dehydrogenase [NAD(P)]; alcohol:NAD(P)+ oxidoreductase; aldehyde reductase (NADPH/NADH); retinal reductase; not balanced as written (CI:2)
rxn35932 | alcohol dehydrogenase [NAD(P)+] | NAD + beta-Citronellol <=> NADH + 3 H+ + Geranial | EC 1.1.1.71; MetaCyc ALCOHOL-DEHYDROGENASE-NADP+-RXN; also called alcohol dehydrogenase [NAD(P)]; alcohol:NAD(P)+ oxidoreductase; aldehyde reductase (NADPH/NADH); retinal reductase; not balanced as written (CI:2)
rxn35933 | alcohol dehydrogenase [NAD(P)+] | NADP + H+ + (+)-Thujan-3-ol <=> NADPH + (R)-(+)-Citronellal | EC 1.1.1.71; MetaCyc ALCOHOL-DEHYDROGENASE-NADP+-RXN; also called alcohol dehydrogenase [NAD(P)]; alcohol:NAD(P)+ oxidoreductase; aldehyde reductase (NADPH/NADH); retinal reductase; not balanced as written (CI:-2)
rxn35934 | alcohol dehydrogenase [NAD(P)+] | NAD + H+ + (+)-Thujan-3-ol <=> NADH + (R)-(+)-Citronellal | EC 1.1.1.71; MetaCyc ALCOHOL-DEHYDROGENASE-NADP+-RXN; also called alcohol dehydrogenase [NAD(P)]; alcohol:NAD(P)+ oxidoreductase; aldehyde reductase (NADPH/NADH); retinal reductase; not balanced as written (CI:-2)
rxn35935 | alcohol dehydrogenase [NAD(P)+] | NADPH + (R)-(+)-Citronellal => NADP + H+ + (R)-(+)-alpha-Terpineol | EC 1.1.1.71; MetaCyc ALCOHOL-DEHYDROGENASE-NADP+-RXN; also called alcohol dehydrogenase [NAD(P)]; alcohol:NAD(P)+ oxidoreductase; aldehyde reductase (NADPH/NADH); retinal reductase; not balanced as written (CI:-2)
rxn35936 | alcohol dehydrogenase [NAD(P)+] | NADH + (R)-(+)-Citronellal => NAD + H+ + (R)-(+)-alpha-Terpineol | EC 1.1.1.71; MetaCyc ALCOHOL-DEHYDROGENASE-NADP+-RXN; also called alcohol dehydrogenase [NAD(P)]; alcohol:NAD(P)+ oxidoreductase; aldehyde reductase (NADPH/NADH); retinal reductase; not balanced as written (CI:-2)
rxn35937 | alcohol dehydrogenase [NAD(P)+] | NADP + H+ + (-)-thujan-3-ol <=> NADPH + (R)-(+)-Citronellal | EC 1.1.1.71; MetaCyc ALCOHOL-DEHYDROGENASE-NADP+-RXN; also called alcohol dehydrogenase [NAD(P)]; alcohol:NAD(P)+ oxidoreductase; aldehyde reductase (NADPH/NADH); retinal reductase; not balanced as written (CI:-2)
rxn35938 | alcohol dehydrogenase [NAD(P)+] | NAD + H+ + (-)-thujan-3-ol <=> NADH + (R)-(+)-Citronellal | EC 1.1.1.71; MetaCyc ALCOHOL-DEHYDROGENASE-NADP+-RXN; also called alcohol dehydrogenase [NAD(P)]; alcohol:NAD(P)+ oxidoreductase; aldehyde reductase (NADPH/NADH); retinal reductase; not balanced as written (CI:-2)
rxn35939 | alcohol dehydrogenase [NAD(P)+] | NADPH + (R)-(+)-Citronellal => NADP + H+ + d-Borneol | EC 1.1.1.71; MetaCyc ALCOHOL-DEHYDROGENASE-NADP+-RXN; also called alcohol dehydrogenase [NAD(P)]; alcohol:NAD(P)+ oxidoreductase; aldehyde reductase (NADPH/NADH); retinal reductase; not balanced as written (CI:-2)
rxn35940 | alcohol dehydrogenase [NAD(P)+] | NADH + (R)-(+)-Citronellal => NAD + H+ + d-Borneol | EC 1.1.1.71; MetaCyc ALCOHOL-DEHYDROGENASE-NADP+-RXN; also called alcohol dehydrogenase [NAD(P)]; alcohol:NAD(P)+ oxidoreductase; aldehyde reductase (NADPH/NADH); retinal reductase; not balanced as written (CI:-2)
rxn35941 | alcohol dehydrogenase [NAD(P)+] | NADPH + H+ + (R)-(+)-Citronellal => NADP + (+)-Neomenthol | EC 1.1.1.71; MetaCyc ALCOHOL-DEHYDROGENASE-NADP+-RXN; also called alcohol dehydrogenase [NAD(P)]; alcohol:NAD(P)+ oxidoreductase; aldehyde reductase (NADPH/NADH); retinal reductase
rxn35942 | alcohol dehydrogenase [NAD(P)+] | NADH + H+ + (R)-(+)-Citronellal => NAD + (+)-Neomenthol | EC 1.1.1.71; MetaCyc ALCOHOL-DEHYDROGENASE-NADP+-RXN; also called alcohol dehydrogenase [NAD(P)]; alcohol:NAD(P)+ oxidoreductase; aldehyde reductase (NADPH/NADH); retinal reductase
rxn35943 | alcohol dehydrogenase [NAD(P)+] | NADPH + (R)-(+)-Citronellal => NADP + H+ + (-)-Borneol | EC 1.1.1.71; MetaCyc ALCOHOL-DEHYDROGENASE-NADP+-RXN; also called alcohol dehydrogenase [NAD(P)]; alcohol:NAD(P)+ oxidoreductase; aldehyde reductase (NADPH/NADH); retinal reductase; not balanced as written (CI:-2)
rxn35944 | alcohol dehydrogenase [NAD(P)+] | NADH + (R)-(+)-Citronellal => NAD + H+ + (-)-Borneol | EC 1.1.1.71; MetaCyc ALCOHOL-DEHYDROGENASE-NADP+-RXN; also called alcohol dehydrogenase [NAD(P)]; alcohol:NAD(P)+ oxidoreductase; aldehyde reductase (NADPH/NADH); retinal reductase; not balanced as written (CI:-2)
rxn35945 | alcohol dehydrogenase [NAD(P)+] | NADPH + (R)-(+)-Citronellal => NADP + 3 H+ + (+)-trans-Carveol | EC 1.1.1.71; MetaCyc ALCOHOL-DEHYDROGENASE-NADP+-RXN; also called alcohol dehydrogenase [NAD(P)]; alcohol:NAD(P)+ oxidoreductase; aldehyde reductase (NADPH/NADH); retinal reductase; not balanced as written (CI:-4)
rxn35946 | alcohol dehydrogenase [NAD(P)+] | NADH + (R)-(+)-Citronellal => NAD + 3 H+ + (+)-trans-Carveol | EC 1.1.1.71; MetaCyc ALCOHOL-DEHYDROGENASE-NADP+-RXN; also called alcohol dehydrogenase [NAD(P)]; alcohol:NAD(P)+ oxidoreductase; aldehyde reductase (NADPH/NADH); retinal reductase; not balanced as written (CI:-4)
rxn35947 | alcohol dehydrogenase [NAD(P)+] | NADPH + (R)-(+)-Citronellal => NADP + 3 H+ + Perillyl alcohol | EC 1.1.1.71; MetaCyc ALCOHOL-DEHYDROGENASE-NADP+-RXN; also called alcohol dehydrogenase [NAD(P)]; alcohol:NAD(P)+ oxidoreductase; aldehyde reductase (NADPH/NADH); retinal reductase; not balanced as written (CI:-4)
rxn35948 | alcohol dehydrogenase [NAD(P)+] | NADH + (R)-(+)-Citronellal => NAD + 3 H+ + Perillyl alcohol | EC 1.1.1.71; MetaCyc ALCOHOL-DEHYDROGENASE-NADP+-RXN; also called alcohol dehydrogenase [NAD(P)]; alcohol:NAD(P)+ oxidoreductase; aldehyde reductase (NADPH/NADH); retinal reductase; not balanced as written (CI:-4)
rxn35949 | alcohol dehydrogenase [NAD(P)+] | NADPH + (R)-(+)-Citronellal => NADP + 3 H+ + (-)-trans-Isopiperitenol | EC 1.1.1.71; MetaCyc ALCOHOL-DEHYDROGENASE-NADP+-RXN; also called alcohol dehydrogenase [NAD(P)]; alcohol:NAD(P)+ oxidoreductase; aldehyde reductase (NADPH/NADH); retinal reductase; not balanced as written (CI:-4)
rxn35950 | alcohol dehydrogenase [NAD(P)+] | NADH + (R)-(+)-Citronellal => NAD + 3 H+ + (-)-trans-Isopiperitenol | EC 1.1.1.71; MetaCyc ALCOHOL-DEHYDROGENASE-NADP+-RXN; also called alcohol dehydrogenase [NAD(P)]; alcohol:NAD(P)+ oxidoreductase; aldehyde reductase (NADPH/NADH); retinal reductase; not balanced as written (CI:-4)
rxn35951 | alcohol dehydrogenase [NAD(P)+] | NADPH + (R)-(+)-Citronellal => NADP + H+ + (L)-alpha-Terpineol | EC 1.1.1.71; MetaCyc ALCOHOL-DEHYDROGENASE-NADP+-RXN; also called alcohol dehydrogenase [NAD(P)]; alcohol:NAD(P)+ oxidoreductase; aldehyde reductase (NADPH/NADH); retinal reductase; not balanced as written (CI:-2)
rxn35952 | alcohol dehydrogenase [NAD(P)+] | NADH + (R)-(+)-Citronellal => NAD + H+ + (L)-alpha-Terpineol | EC 1.1.1.71; MetaCyc ALCOHOL-DEHYDROGENASE-NADP+-RXN; also called alcohol dehydrogenase [NAD(P)]; alcohol:NAD(P)+ oxidoreductase; aldehyde reductase (NADPH/NADH); retinal reductase; not balanced as written (CI:-2)
rxn35953 | alcohol dehydrogenase [NAD(P)+] | NADPH + H+ + (R)-(+)-Citronellal => NADP + (+)-isomenthol | EC 1.1.1.71; MetaCyc ALCOHOL-DEHYDROGENASE-NADP+-RXN; also called alcohol dehydrogenase [NAD(P)]; alcohol:NAD(P)+ oxidoreductase; aldehyde reductase (NADPH/NADH); retinal reductase
rxn35954 | alcohol dehydrogenase [NAD(P)+] | NADH + H+ + (R)-(+)-Citronellal => NAD + (+)-isomenthol | EC 1.1.1.71; MetaCyc ALCOHOL-DEHYDROGENASE-NADP+-RXN; also called alcohol dehydrogenase [NAD(P)]; alcohol:NAD(P)+ oxidoreductase; aldehyde reductase (NADPH/NADH); retinal reductase
rxn35955 | alcohol dehydrogenase [NAD(P)+] | NADPH + H+ + (R)-(+)-Citronellal => NADP + (+)-neoisomenthol | EC 1.1.1.71; MetaCyc ALCOHOL-DEHYDROGENASE-NADP+-RXN; also called alcohol dehydrogenase [NAD(P)]; alcohol:NAD(P)+ oxidoreductase; aldehyde reductase (NADPH/NADH); retinal reductase
rxn35956 | alcohol dehydrogenase [NAD(P)+] | NADH + H+ + (R)-(+)-Citronellal => NAD + (+)-neoisomenthol | EC 1.1.1.71; MetaCyc ALCOHOL-DEHYDROGENASE-NADP+-RXN; also called alcohol dehydrogenase [NAD(P)]; alcohol:NAD(P)+ oxidoreductase; aldehyde reductase (NADPH/NADH); retinal reductase
rxn35957 | alcohol dehydrogenase [NAD(P)+] | NADP + H+ + Fenchyl alcohol <=> NADPH + (R)-(+)-Citronellal | EC 1.1.1.71; MetaCyc ALCOHOL-DEHYDROGENASE-NADP+-RXN; also called alcohol dehydrogenase [NAD(P)]; alcohol:NAD(P)+ oxidoreductase; aldehyde reductase (NADPH/NADH); retinal reductase; not balanced as written (CI:-2)
rxn35958 | alcohol dehydrogenase [NAD(P)+] | NAD + H+ + Fenchyl alcohol <=> NADH + (R)-(+)-Citronellal | EC 1.1.1.71; MetaCyc ALCOHOL-DEHYDROGENASE-NADP+-RXN; also called alcohol dehydrogenase [NAD(P)]; alcohol:NAD(P)+ oxidoreductase; aldehyde reductase (NADPH/NADH); retinal reductase; not balanced as written (CI:-2)
rxn35959 | alcohol dehydrogenase [NAD(P)+] | NADP + H+ + Nerol <=> NADPH + (R)-(+)-Citronellal | EC 1.1.1.71; dG'0 5.7 +/- 0.5 kcal/mol (eQuilibrator); MetaCyc ALCOHOL-DEHYDROGENASE-NADP+-RXN; also called alcohol dehydrogenase [NAD(P)]; alcohol:NAD(P)+ oxidoreductase; aldehyde reductase (NADPH/NADH); retinal reductase; not balanced as written (CI:-2)
rxn35960 | alcohol dehydrogenase [NAD(P)+] | NAD + H+ + Nerol <=> NADH + (R)-(+)-Citronellal | EC 1.1.1.71; dG'0 5.7 +/- 0.5 kcal/mol (eQuilibrator); MetaCyc ALCOHOL-DEHYDROGENASE-NADP+-RXN; also called alcohol dehydrogenase [NAD(P)]; alcohol:NAD(P)+ oxidoreductase; aldehyde reductase (NADPH/NADH); retinal reductase; not balanced as written (CI:-2)
rxn35961 | alcohol dehydrogenase [NAD(P)+] | NADP + (-)-Citronellol <=> NADPH + H+ + (R)-(+)-Citronellal | EC 1.1.1.71; dG'0 6.9 +/- 0.3 kcal/mol (eQuilibrator); MetaCyc ALCOHOL-DEHYDROGENASE-NADP+-RXN; also called alcohol dehydrogenase [NAD(P)]; alcohol:NAD(P)+ oxidoreductase; aldehyde reductase (NADPH/NADH); retinal reductase
rxn35962 | alcohol dehydrogenase [NAD(P)+] | NAD + (-)-Citronellol <=> NADH + H+ + (R)-(+)-Citronellal | EC 1.1.1.71; dG'0 6.9 +/- 0.3 kcal/mol (eQuilibrator); MetaCyc ALCOHOL-DEHYDROGENASE-NADP+-RXN; also called alcohol dehydrogenase [NAD(P)]; alcohol:NAD(P)+ oxidoreductase; aldehyde reductase (NADPH/NADH); retinal reductase
rxn35963 | alcohol dehydrogenase [NAD(P)+] | NADP + 3 H+ + hotrienol <=> NADPH + (R)-(+)-Citronellal | EC 1.1.1.71; MetaCyc ALCOHOL-DEHYDROGENASE-NADP+-RXN; also called alcohol dehydrogenase [NAD(P)]; alcohol:NAD(P)+ oxidoreductase; aldehyde reductase (NADPH/NADH); retinal reductase; not balanced as written (CI:-4)
rxn35964 | alcohol dehydrogenase [NAD(P)+] | NAD + 3 H+ + hotrienol <=> NADH + (R)-(+)-Citronellal | EC 1.1.1.71; MetaCyc ALCOHOL-DEHYDROGENASE-NADP+-RXN; also called alcohol dehydrogenase [NAD(P)]; alcohol:NAD(P)+ oxidoreductase; aldehyde reductase (NADPH/NADH); retinal reductase; not balanced as written (CI:-4)
rxn35965 | alcohol dehydrogenase [NAD(P)+] | NADPH + (R)-(+)-Citronellal => NADP + 3 H+ + (+)-cis-verbenol | EC 1.1.1.71; MetaCyc ALCOHOL-DEHYDROGENASE-NADP+-RXN; also called alcohol dehydrogenase [NAD(P)]; alcohol:NAD(P)+ oxidoreductase; aldehyde reductase (NADPH/NADH); retinal reductase; not balanced as written (CI:-4)
rxn35966 | alcohol dehydrogenase [NAD(P)+] | NADH + (R)-(+)-Citronellal => NAD + 3 H+ + (+)-cis-verbenol | EC 1.1.1.71; MetaCyc ALCOHOL-DEHYDROGENASE-NADP+-RXN; also called alcohol dehydrogenase [NAD(P)]; alcohol:NAD(P)+ oxidoreductase; aldehyde reductase (NADPH/NADH); retinal reductase; not balanced as written (CI:-4)
rxn35967 | alcohol dehydrogenase [NAD(P)+] | NADPH + (R)-(+)-Citronellal => NADP + 3 H+ + (+)-trans-verbenol | EC 1.1.1.71; MetaCyc ALCOHOL-DEHYDROGENASE-NADP+-RXN; also called alcohol dehydrogenase [NAD(P)]; alcohol:NAD(P)+ oxidoreductase; aldehyde reductase (NADPH/NADH); retinal reductase; not balanced as written (CI:-4)
rxn35968 | alcohol dehydrogenase [NAD(P)+] | NADH + (R)-(+)-Citronellal => NAD + 3 H+ + (+)-trans-verbenol | EC 1.1.1.71; MetaCyc ALCOHOL-DEHYDROGENASE-NADP+-RXN; also called alcohol dehydrogenase [NAD(P)]; alcohol:NAD(P)+ oxidoreductase; aldehyde reductase (NADPH/NADH); retinal reductase; not balanced as written (CI:-4)
rxn35969 | alcohol dehydrogenase [NAD(P)+] | NADP + 3 H+ + (-)-ipsdienol <=> NADPH + (R)-(+)-Citronellal | EC 1.1.1.71; MetaCyc ALCOHOL-DEHYDROGENASE-NADP+-RXN; also called alcohol dehydrogenase [NAD(P)]; alcohol:NAD(P)+ oxidoreductase; aldehyde reductase (NADPH/NADH); retinal reductase; not balanced as written (CI:-4)
rxn35970 | alcohol dehydrogenase [NAD(P)+] | NAD + 3 H+ + (-)-ipsdienol <=> NADH + (R)-(+)-Citronellal | EC 1.1.1.71; MetaCyc ALCOHOL-DEHYDROGENASE-NADP+-RXN; also called alcohol dehydrogenase [NAD(P)]; alcohol:NAD(P)+ oxidoreductase; aldehyde reductase (NADPH/NADH); retinal reductase; not balanced as written (CI:-4)
rxn35971 | alcohol dehydrogenase [NAD(P)+] | NADP + 3 H+ + (+)-ipsdienol <=> NADPH + (R)-(+)-Citronellal | EC 1.1.1.71; MetaCyc ALCOHOL-DEHYDROGENASE-NADP+-RXN; also called alcohol dehydrogenase [NAD(P)]; alcohol:NAD(P)+ oxidoreductase; aldehyde reductase (NADPH/NADH); retinal reductase; not balanced as written (CI:-4)
rxn35972 | alcohol dehydrogenase [NAD(P)+] | NAD + 3 H+ + (+)-ipsdienol <=> NADH + (R)-(+)-Citronellal | EC 1.1.1.71; MetaCyc ALCOHOL-DEHYDROGENASE-NADP+-RXN; also called alcohol dehydrogenase [NAD(P)]; alcohol:NAD(P)+ oxidoreductase; aldehyde reductase (NADPH/NADH); retinal reductase; not balanced as written (CI:-4)
rxn35973 | alcohol dehydrogenase [NAD(P)+] | NADP + H+ + (-)-Linalool <=> NADPH + (R)-(+)-Citronellal | EC 1.1.1.71; dG'0 6.5 +/- 0.5 kcal/mol (eQuilibrator); MetaCyc ALCOHOL-DEHYDROGENASE-NADP+-RXN; also called alcohol dehydrogenase [NAD(P)]; alcohol:NAD(P)+ oxidoreductase; aldehyde reductase (NADPH/NADH); retinal reductase; not balanced as written (CI:-2)
rxn35974 | alcohol dehydrogenase [NAD(P)+] | NAD + H+ + (-)-Linalool <=> NADH + (R)-(+)-Citronellal | EC 1.1.1.71; dG'0 6.5 +/- 0.5 kcal/mol (eQuilibrator); MetaCyc ALCOHOL-DEHYDROGENASE-NADP+-RXN; also called alcohol dehydrogenase [NAD(P)]; alcohol:NAD(P)+ oxidoreductase; aldehyde reductase (NADPH/NADH); retinal reductase; not balanced as written (CI:-2)
rxn35975 | alcohol dehydrogenase [NAD(P)+] | NADP + H+ + (+)-Linalool <=> NADPH + (R)-(+)-Citronellal | EC 1.1.1.71; dG'0 6.5 +/- 0.5 kcal/mol (eQuilibrator); MetaCyc ALCOHOL-DEHYDROGENASE-NADP+-RXN; also called alcohol dehydrogenase [NAD(P)]; alcohol:NAD(P)+ oxidoreductase; aldehyde reductase (NADPH/NADH); retinal reductase; not balanced as written (CI:-2)
rxn35976 | alcohol dehydrogenase [NAD(P)+] | NAD + H+ + (+)-Linalool <=> NADH + (R)-(+)-Citronellal | EC 1.1.1.71; dG'0 6.5 +/- 0.5 kcal/mol (eQuilibrator); MetaCyc ALCOHOL-DEHYDROGENASE-NADP+-RXN; also called alcohol dehydrogenase [NAD(P)]; alcohol:NAD(P)+ oxidoreductase; aldehyde reductase (NADPH/NADH); retinal reductase; not balanced as written (CI:-2)
rxn35977 | alcohol dehydrogenase [NAD(P)+] | NADPH + (R)-(+)-Citronellal => NADP + 3 H+ + Neral | EC 1.1.1.71; MetaCyc ALCOHOL-DEHYDROGENASE-NADP+-RXN; also called alcohol dehydrogenase [NAD(P)]; alcohol:NAD(P)+ oxidoreductase; aldehyde reductase (NADPH/NADH); retinal reductase; not balanced as written (CI:-4)
rxn35978 | alcohol dehydrogenase [NAD(P)+] | NADH + (R)-(+)-Citronellal => NAD + 3 H+ + Neral | EC 1.1.1.71; MetaCyc ALCOHOL-DEHYDROGENASE-NADP+-RXN; also called alcohol dehydrogenase [NAD(P)]; alcohol:NAD(P)+ oxidoreductase; aldehyde reductase (NADPH/NADH); retinal reductase; not balanced as written (CI:-4)
rxn35979 | alcohol dehydrogenase [NAD(P)+] | NADP + H+ + Geraniol <=> NADPH + (R)-(+)-Citronellal | EC 1.1.1.71; dG'0 5.7 +/- 0.5 kcal/mol (eQuilibrator); MetaCyc ALCOHOL-DEHYDROGENASE-NADP+-RXN; also called alcohol dehydrogenase [NAD(P)]; alcohol:NAD(P)+ oxidoreductase; aldehyde reductase (NADPH/NADH); retinal reductase; not balanced as written (CI:-2)
rxn35980 | alcohol dehydrogenase [NAD(P)+] | NAD + H+ + Geraniol <=> NADH + (R)-(+)-Citronellal | EC 1.1.1.71; dG'0 5.7 +/- 0.5 kcal/mol (eQuilibrator); MetaCyc ALCOHOL-DEHYDROGENASE-NADP+-RXN; also called alcohol dehydrogenase [NAD(P)]; alcohol:NAD(P)+ oxidoreductase; aldehyde reductase (NADPH/NADH); retinal reductase; not balanced as written (CI:-2)
rxn35981 | alcohol dehydrogenase [NAD(P)+] | NAD + (E)-2-pentenol <=> NADH + H+ + (E)-2-penten-1-al | EC 1.1.1.71; dG'0 6.9 +/- 0.3 kcal/mol (eQuilibrator); MetaCyc ALCOHOL-DEHYDROGENASE-NADP+-RXN; also called alcohol dehydrogenase [NAD(P)]; alcohol:NAD(P)+ oxidoreductase; aldehyde reductase (NADPH/NADH); retinal reductase